Pathway: L-kynurenine degradation
Organism: Coccidioides immitis (strain RS) (Valley fever fungus)

Class: Amino-acid degradation

Sub-pathway: L-alanine and anthranilate from L-kynurenine
Step 1 of 1: Kynureninase, gene BNA5, UniProt Q1DZA6, EC 3.7.1.3
  L-kynurenine + H2O = anthranilate + L-alanine + H(+) [RHEA:16813]
  3-hydroxy-L-kynurenine + H2O = 3-hydroxyanthranilate + L-alanine + H(+) [RHEA:25143]
  Cofactors: pyridoxal 5'-phosphate
  Location: Cytoplasm
  Function: Catalyzes the cleavage of L-kynurenine (L-Kyn) and L-3-hydroxykynurenine (L-3OHKyn) into anthranilic acid (AA) and 3-hydroxyanthranilic acid (3-OHAA), respectively.
  Evidence for the pathway: by sequence model
